Pathway: pyridoxal 5'-phosphate biosynthesis
Organism: Mycobacteroides abscessus (strain ATCC 19977 / DSM 44196 / CCUG 20993 / CIP 104536 / JCM 13569 / NCTC 13031 / TMC 1543 / L948) (Mycobacterium abscessus)

Class: Cofactor biosynthesis

Member: Pyridoxal 5'-phosphate synthase subunit PdxT, gene pdxT (MAB_2890c), UniProt B1MCJ8, EC 4.3.3.6, 3.5.1.2
  aldehydo-D-ribose 5-phosphate + D-glyceraldehyde 3-phosphate + L-glutamine = pyridoxal 5'-phosphate + L-glutamate + phosphate + 3 H2O + H(+) [RHEA:31507]
  L-glutamine + H2O = L-glutamate + NH4(+) [RHEA:15889]
  Evidence for the pathway: by sequence model
